GMP biosynthesis in Listeria monocytogenes serovar 1/2a (strain ATCC BAA-679 / EGD-e)

Class: Purine metabolism

Sub-pathway: GMP from XMP (L-Gln route)
Step 1 of 1: GMP synthase [glutamine-hydrolyzing], gene guaA (lmo1096), UniProt Q8Y822, EC 6.3.5.2
  XMP + L-glutamine + ATP + H2O = GMP + L-glutamate + AMP + diphosphate + 2 H(+) [RHEA:11680]
  Evidence for the pathway: by sequence model
